Organism: Yersinia pestis

Sub-pathway: dUMP from dCTP (dUTP route)
Step 1 of 2: dCTP deaminase, gene dcd (YPO1525), UniProt Q8ZFZ8, EC 3.5.4.13
  dCTP + H2O + H(+) = dUTP + NH4(+) [RHEA:22680]
  Evidence for the pathway: by sequence model
Step 2 of 2: Deoxyuridine 5'-triphosphate nucleotidohydrolase, gene dut (YPO0047), UniProt Q8ZJP5, EC 3.6.1.23
  dUTP + H2O = dUMP + diphosphate + H(+) [RHEA:10248]
  Cofactors: Mg(2+)
  Function: This enzyme is involved in nucleotide metabolism: it produces dUMP, the immediate precursor of thymidine nucleotides and it decreases the intracellular concentration of dUTP so that uracil cannot be incorporated into DNA.
  Evidence for the pathway: by sequence model

Pathway: dUMP biosynthesis (pyrimidine metabolism) in Yersinia pestis.
